FPT1 (SGD:S000001719)
Organism: Saccharomyces cerevisiae S288C
Type: Gene Ontology causal activity model

Other statements:
- FPT1 (located in nucleus) [PMID 14562095]